Possible Homo sapiens genes, matched automatically to the figure's text: LIN28A, LIN28B, PLAG1
Possible Mus musculus genes, matched automatically to the figure's text: Lin28a, Lin28b, Plag1

Caption: The feedback pathway between miR-21 and let-7. The arrow indicates positive regulation, and the horizontal line indicates negative regulation.
Paper: MiR-21 and let-7 cooperation in the regulation of lung cancer. Jinquan Bai, et al. Front Oncol. 2022;12:950043. PMC9557158, F9
Pathway figure: MiR-21 and let-7 cooperation in the regulation of lung cancer
